Pathway figure: Mechanisms of resistance due to MET/HGF pathway and potential interventional strategies
Paper: Role of HGF/MET axis in resistance of lung cancer to contemporary management. Kanwal Pratap Singh Raghav, et al. Transl Lung Cancer Res. 2012 Sep;1(3):179-193. PMC4367559, Figure 2
Candidate Homo sapiens genes, from OCR of the figure and alias matching: HGF, EGF, EGFR, VEGFA

Caption: Schematic representation of mechanisms of resistance due to MET/HGF pathway and potential interventional strategies. Chemotherapy and radiotherapy damage DNA which in-turn increases nuclear factor kappa B (NF-κB) mediated increased expression of HGF and MET. MET [I] and/or HGF [II] over-expression are major mechanisms of resistance due to MET/HGF axis against contemporary therapies. VEGF inhibition can cause hypoxia and increased hypoxia-inducible factor-alpha (HIF-α) mediated HGF and MET expression. Rarely, mutations in the kinase domain [III] can cause constitutional activation of MET signaling and contribute to increased resistance. In gefitinib, erlotinib, cetuximab and bevacizumab resistant tumors, MET/HGF activates oncogenic signaling via Mitogen-activated protein kinase (ERK/MAPK) pathway, the Phosphatidylinositol 3 kinase (PI3K-AKT) pathway and the Phospholipase-Cγ (PLC-γ) pathway. The MET/HGF inhibition by HGF antagonists [A], anti-MET antibody [B] or small molecule receptor tyrosine kinase inhibitor (SmRTKI) [C] can help overcome resistance.
